Loteprednol Etabonate
Homo sapiens, Comparative Toxicogenomics Database, MeSH D000069559

Interactions in context:
- Loteprednol Etabonate binds to and results in decreased activity of AR protein (PMID 25752796)
- Loteprednol Etabonate binds to and results in increased activity of AR protein (PMID 25752796)
- Loteprednol Etabonate binds to and results in increased activity of PGR protein (PMID 25752796)
